Peptidoglycan biosynthesis in Campylobacter jejuni (strain RM1221)

Class: Cell wall biogenesis

Member: D-alanine--D-alanine ligase, gene ddl (CJE0889), UniProt Q5HUZ4, EC 6.3.2.4
  2 D-alanine + ATP = D-alanyl-D-alanine + ADP + phosphate + H(+) [RHEA:11224]
  Cofactors: Mg(2+), Mn(2+)
  Location: Cytoplasm
  Function: Cell wall formation.
  Evidence for the pathway: by sequence model
Member: Phospho-N-acetylmuramoyl-pentapeptide-transferase, gene mraY (CJE0483), UniProt Q5HW33, EC 2.7.8.13
  UDP-N-acetyl-alpha-D-muramoyl-L-alanyl-gamma-D-glutamyl-meso-2,6-diaminopimeloyl-D-alanyl-D-alanine + di-trans,octa-cis-undecaprenyl phosphate = di-trans,octa-cis-undecaprenyl diphospho-N-acetyl-alpha-D-muramoyl-L-alanyl-D-glutamyl-meso-2,6-diaminopimeloyl-D-alanyl-D-alanine + UMP [RHEA:28386]
  Cofactors: Mg(2+)
  Location: Cell inner membrane; Multi-pass membrane protein
  Evidence for the pathway: by sequence model
Member: UDP-N-acetylglucosamine 1-carboxyvinyltransferase, gene murA (CJE0945), UniProt Q5HUT8, EC 2.5.1.7
  phosphoenolpyruvate + UDP-N-acetyl-alpha-D-glucosamine = UDP-N-acetyl-3-O-(1-carboxyvinyl)-alpha-D-glucosamine + phosphate [RHEA:18681]
  Location: Cytoplasm
  Evidence for the pathway: by sequence model
Member: UDP-N-acetylenolpyruvoylglucosamine reductase, gene murB (CJE1848), UniProt Q5HSB7, EC 1.3.1.98
  UDP-N-acetyl-alpha-D-muramate + NADP(+) = UDP-N-acetyl-3-O-(1-carboxyvinyl)-alpha-D-glucosamine + NADPH + H(+) [RHEA:12248]
  Cofactors: FAD
  Location: Cytoplasm
  Evidence for the pathway: by sequence model
Member: UDP-N-acetylmuramate--L-alanine ligase, gene murC (CJE1198), UniProt Q5HU47, EC 6.3.2.8
  UDP-N-acetyl-alpha-D-muramate + L-alanine + ATP = UDP-N-acetyl-alpha-D-muramoyl-L-alanine + ADP + phosphate + H(+) [RHEA:23372]
  Location: Cytoplasm
  Function: Cell wall formation.
  Evidence for the pathway: by sequence model
Member: UDP-N-acetylmuramoylalanine--D-glutamate ligase, gene murD (CJE0482), UniProt Q5HW34, EC 6.3.2.9
  UDP-N-acetyl-alpha-D-muramoyl-L-alanine + D-glutamate + ATP = UDP-N-acetyl-alpha-D-muramoyl-L-alanyl-D-glutamate + ADP + phosphate + H(+) [RHEA:16429]
  Location: Cytoplasm
  Function: Cell wall formation. Catalyzes the addition of glutamate to the nucleotide precursor UDP-N-acetylmuramoyl-L-alanine (UMA).
  Evidence for the pathway: by sequence model
Member: UDP-N-acetylglucosamine--N-acetylmuramyl-(pentapeptide) pyrophosphoryl-undecaprenol N-acetylglucosamine transferase, gene murG (CJE1183), UniProt Q5HU62, EC 2.4.1.227
  di-trans,octa-cis-undecaprenyl diphospho-N-acetyl-alpha-D-muramoyl-L-alanyl-D-glutamyl-meso-2,6-diaminopimeloyl-D-alanyl-D-alanine + UDP-N-acetyl-alpha-D-glucosamine = di-trans,octa-cis-undecaprenyl diphospho-[N-acetyl-alpha-D-glucosaminyl-(1->4)]-N-acetyl-alpha-D-muramoyl-L-alanyl-D-glutamyl-meso-2,6-diaminopimeloyl-D-alanyl-D-alanine + UDP + H(+) [RHEA:31227]
  Location: Cell inner membrane; Peripheral membrane protein; Cytoplasmic side
  Function: Cell wall formation. Catalyzes the transfer of a GlcNAc subunit on undecaprenyl-pyrophosphoryl-MurNAc-pentapeptide (lipid intermediate I) to form undecaprenyl-pyrophosphoryl-MurNAc-(pentapeptide)GlcNAc (lipid intermediate II).
  Evidence for the pathway: by sequence model
